Pathway figure: Integrated Pharmacogenetics Analysis of the Three Fangjis Decoctions for Treating Arrhythmias Based on Molecular Network Patterns
Paper: Integrated Pharmacogenetics Analysis of the Three Fangjis Decoctions for Treating Arrhythmias Based on Molecular Network Patterns. Penglu Wei, et al. Front Cardiovasc Med. 2021;8:726694. PMC8739471, F10
Candidate Homo sapiens genes, from OCR of the figure and alias matching: CAV2, CAV3, BCR, PI3, HRC, PLN, MCU

Caption: Calcium signaling pathway [the Kyoto Encyclipedia of Genes and Genomes (KEGG) database].
